MNXR159120: Lecithin-Cholesterol Acyltransferase, Formation of 1-NoNADecanoylglycerophosphocholine

Reaction: Cholesterol ester (from FULLR2) (MNXM10930) + 1-nonadecanoyl-sn-glycero-3-phosphocholine (MNXM69885) = cholesterol (MNXM726122) + phosphatidylcholine(1+) (MNXM726687)
Not balanced or not checked.
Compounds:
- Cholesterol ester (from FULLR2) (MNXM10930; biggM:xolest2_hs), C28H45O2*, charge 0, SMILES [*]C(=O)O[C@H]1CC[C@@]2(C)C(=CC[C@H]3[C@@H]4CC[C@H]([C@H](C)CCCC(C)C)[C@@]4(C)CC[C@@H]32)C1
- 1-nonadecanoyl-sn-glycero-3-phosphocholine (MNXM69885; chebi:131989), C27H56NO7P, charge 0, SMILES CCCCCCCCCCCCCCCCCCC(=O)OC[C@@H](O)COP(=O)([O-])OCC[N+](C)(C)C
- cholesterol (MNXM726122; chebi:16113), C27H46O, charge 0, SMILES CC(C)CCC[C@@H](C)[C@H]1CC[C@H]2[C@@H]3CC=C4C[C@@H](O)CC[C@]4(C)[C@H]3CC[C@]12C
- phosphatidylcholine(1+) (MNXM726687; chebi:49183), C10H19NO8P*2, charge 1, SMILES [*]C(=O)OCC(COP(=O)(O)OCC[N+](C)(C)C)OC([*])=O

The same reaction in each source database:
- BiGG LCAT32e (Lecithin-Cholesterol Acyltransferase, Formation of 1-NoNADecanoylglycerophosphocholine): Cholesterol ester (from FULLR2) + 1-Nonadecanoylglycerophosphocholine, Sn1-Lpc (19:0) = Chsterol c + Phosphatidylcholine (homo sapiens)
